# HrcA regulon

Organism: Moorella thermoacetica ATCC 39073
Source: RegPrecise 3
Regulator type: Transcription factor
Size: 8 genes in 3 operons
Method: comparative genomics reconstruction; positions are relative to the first gene's start codon

Regulated operons:
- hrcA-grpE-dnaK-dnaJ. Site: TTAGCACTCGGAACATAAGAGTGCTAA at -46 (score 6.7). Genes: hrcA (Moth_0583): Heat shock response transcriptional regulator HrcA, HrcA family; grpE (Moth_0584): Heat shock protein GrpE; dnaK (Moth_0585): Chaperone protein DnaK; dnaJ (Moth_0586): Chaperone protein DnaJ.
- groS-groL. Site: CTAGCACTCTCTAAAATAAAGTGCTAA at -50 (score 6.8). Genes: groS (Moth_2130): Heat shock protein 60 family co-chaperone GroES; groL (Moth_2129): Heat shock protein 60 family chaperone GroEL.
- groS-groL. Site: TTAGCACTTGAGTCCGGTGAGTGCTAA at -61 (score 6.7). Genes: groS (Moth_0545): Heat shock protein 60 family co-chaperone GroES; groL (Moth_0546): Heat shock protein 60 family chaperone GroEL.

Biological process: Heat shock response
Effector: Heat shock
Regulator family: HrcA
Regulator locus tag: Moth_0583
Regulog: HrcA - Thermoanaerobacterales
